# (2E,6E)-farnesyl-diphosphate diphosphate-lyase [cyclizing, (2S,3R,6S,9S)-(-)-protoillud-7-ene-forming]
KEGG reaction R11825

[Equation]
trans,trans-Farnesyl diphosphate <=> (2S,3R,6S,9S)-(-)-Protoillud-7-ene + Diphosphate

[Compounds]
  Diphosphate (C00013, H4P2O7)
  trans,trans-Farnesyl diphosphate (C00448, C15H28O7P2)
  (2S,3R,6S,9S)-(-)-Protoillud-7-ene (C21676, C15H24)

[Enzymes]
  (2S,3R,6S,9S)-(-)-protoillud-7-ene synthase (EC 4.2.3.160)

[Cross-references]
  RHEA: 53631
